Reactions recorded in ECMDB (Escherichia coli K-12 MG1655)

(R)-3-Hydroxytetradecanoyl-[acyl-carrier protein] + UDP-3-O-(3-Hydroxytetradecanoyl)-D-glucosamine => acyl carrier protein + Hydrogen ion + UDP-2,3-Bis(3-hydroxytetradecanoyl)glucosamine (PMID 21988831)
DG(10:0/18:0/0:0) + Hydrogen ion + Cytidine triphosphate => CDP-DG(10:0/18:0) + Pyrophosphate (PW_R004704)
DG(16:1(9Z)/15:0/0:0) + Cytidine triphosphate + Hydrogen ion => CDP-DG(16:1(9Z)/15:0) + Pyrophosphate (PW_R004707)
DG(16:1(9Z)/18:0/0:0) + Hydrogen ion + Cytidine triphosphate => CDP-DG(16:1(9Z)/18:0) + Pyrophosphate (PW_R004708)
DG(16:1(9Z)/18:1(9Z)/0:0) + Cytidine triphosphate + Hydrogen ion => CDP-DG(16:1(9Z)/18:1(9Z)) + Pyrophosphate (PW_R004711)
DG(16:1(9Z)/19:1(9Z)/0:0) + Cytidine triphosphate + Hydrogen ion => CDP-DG(16:1(9Z)/19:1(9Z)) + Pyrophosphate (PW_R004714)
DG(18:0/10:0/0:0) + Cytidine triphosphate + Hydrogen ion => CDP-DG(18:0/10:0) + Pyrophosphate (PW_R004715)
DG(10:0/18:1(9Z)/0:0) + Cytidine triphosphate + Hydrogen ion => CDP-DG(10:0/18:1(9Z)) + Pyrophosphate (PW_R004716)
DG(18:0/12:0/0:0) + Cytidine triphosphate + Hydrogen ion => CDP-DG(18:0/12:0) + Pyrophosphate (PW_R004717)
DG(18:0/14:0/0:0) + Cytidine triphosphate + Hydrogen ion => CDP-DG(18:0/14:0) + Pyrophosphate (PW_R004718)
DG(10:0/19:1(9Z)/0:0) + Hydrogen ion + Cytidine triphosphate => CDP-DG(10:0/19:1(9Z)) + Pyrophosphate (PW_R004719)
3 -Hydroxyglutaryl-[acyl-carrier protein] methyl ester => Enoylglutaryl-[acyl-carrier protein] methyl ester + Water (PMID 21988831)
DG(18:0/15:0/0:0) + Cytidine triphosphate + Hydrogen ion => CDP-DG(18:0/15:0) + Pyrophosphate (PW_R004722)
DG(12:0/10:0/0:0) + Hydrogen ion + Cytidine triphosphate => CDP-DG(12:0/10:0) + Pyrophosphate (PW_R004723)
DG(18:0/16:0/0:0) + Cytidine triphosphate + Hydrogen ion => CDP-DG(18:0/16:0) + Pyrophosphate (PW_R004724)
DG(12:0/14:0/0:0) + Cytidine triphosphate + Hydrogen ion => CDP-DG(12:0/14:0) + Pyrophosphate (PW_R004725)
DG(12:0/15:0/0:0) + Hydrogen ion + Cytidine triphosphate => CDP-DG(12:0/15:0) + Pyrophosphate (PW_R004728)
DG(18:0/16:1(9Z)/0:0) + Cytidine triphosphate + Hydrogen ion => CDP-DG(18:0/16:1(9Z)) + Pyrophosphate (PW_R004729)
1,2-Diacyl-sn-glycerol (dioctadecanoyl, n-C18:0) + Cytidine triphosphate + Hydrogen ion => CDP-DG(18:0/18:0) + Pyrophosphate (PW_R004732)
DG(12:0/16:0/0:0) + Hydrogen ion + Cytidine triphosphate => CDP-DG(12:0/16:0) + Pyrophosphate (PW_R004733)
DG(12:0/16:1(9Z)/0:0) + Cytidine triphosphate + Hydrogen ion => CDP-DG(12:0/16:1(9Z)) + Pyrophosphate (PW_R004735)
DG(18:0/18:1(9Z)/0:0) + Cytidine triphosphate + Hydrogen ion => CDP-DG(18:0/18:1(9Z)) + Pyrophosphate (PW_R004736)
3 -Hydroxypimeloyl-[acyl-carrier protein] methyl ester => Enoylpimeloyl-[acyl-carrier protein] methyl ester + Water (PMID 21988831)
DG(18:0/19:1(9Z)/0:0) + Cytidine triphosphate + Hydrogen ion => CDP-DG(18:0/19:1(9Z)) + Pyrophosphate (PW_R004740)
DG(18:1(9Z)/10:0/0:0) + Cytidine triphosphate + Hydrogen ion => CDP-DG(18:1(9Z)/10:0) + Pyrophosphate (PW_R004741)
DG(18:1(9Z)/12:0/0:0) + Cytidine triphosphate + Hydrogen ion => CDP-DG(18:1(9Z)/12:0) + Pyrophosphate (PW_R004744)
DG(18:1(9Z)/14:0/0:0) + Cytidine triphosphate + Hydrogen ion => CDP-DG(18:1(9Z)/14:0) + Pyrophosphate (PW_R004745)
DG(12:0/18:1(9Z)/0:0) + Hydrogen ion + Cytidine triphosphate => CDP-DG(12:0/18:1(9Z)) + Pyrophosphate (PW_R004746)
DG(18:1(9Z)/15:0/0:0) + Cytidine triphosphate + Hydrogen ion => CDP-DG(18:1(9Z)/15:0) + Pyrophosphate (PW_R004749)
DG(18:1(9Z)/16:0/0:0) + Cytidine triphosphate + Hydrogen ion => CDP-DG(18:1(9Z)/16:0) + Pyrophosphate (PW_R004750)
DG(18:1(9Z)/16:1(9Z)/0:0) + Cytidine triphosphate + Hydrogen ion => CDP-DG(18:1(9Z)/16:1(9Z)) + Pyrophosphate (PW_R004753)
DG(18:1(9Z)/19:1(9Z)/0:0) + Cytidine triphosphate + Hydrogen ion => CDP-DG(18:1(9Z)/19:1(9Z)) + Pyrophosphate (PW_R004756)
2,3-Bis(3-hydroxytetradecanoyl)-beta-D-glucosaminyl 1-phosphate + UDP-2,3-Bis(3-hydroxytetradecanoyl)glucosamine <=> Hydrogen ion + 2,3,2',3'-Tetrakis(3-hydroxytetradecanoyl)-D-glucosaminyl-1,6-beta-D-glucosamine 1-phosphate + Uridine 5'-diphosphate (R04606; PMID 21988831)
DG(19:1(9Z)/10:0/0:0) + Cytidine triphosphate + Hydrogen ion => CDP-DG(19:1(9Z)/10:0) + Pyrophosphate (PW_R004757)
DG(19:1(9Z)/12:0/0:0) + Cytidine triphosphate + Hydrogen ion => CDP-DG(19:1(9Z)/12:0) + Pyrophosphate (PW_R004758)
DG(19:1(9Z)/14:0/0:0) + Cytidine triphosphate + Hydrogen ion => CDP-DG(19:1(9Z)/14:0) + Pyrophosphate (PW_R004759)
DG(19:1(9Z)/15:0/0:0) + Cytidine triphosphate + Hydrogen ion => CDP-DG(19:1(9Z)/15:0) + Pyrophosphate (PW_R004760)
DG(19:1(9Z)/16:0/0:0) + Cytidine triphosphate + Hydrogen ion => CDP-DG(19:1(9Z)/16:0) + Pyrophosphate (PW_R004761)
DG(19:1(9Z)/18:0/0:0) + Cytidine triphosphate + Hydrogen ion => CDP-DG(19:1(9Z)/18:0) + Pyrophosphate (PW_R004762)
DG(12:0/19:1(9Z)/0:0) + Cytidine triphosphate + Hydrogen ion => CDP-DG(12:0/19:1(9Z)) + Pyrophosphate (PW_R004763)
DG(19:1(9Z)/19:1(9Z)/0:0) + Cytidine triphosphate + Hydrogen ion => CDP-DG(19:1(9Z)/19:1(9Z)) + Pyrophosphate (PW_R004764)
DG(14:0/10:0/0:0) + Hydrogen ion + Cytidine triphosphate => CDP-DG(14:0/10:0) + Pyrophosphate (PW_R004765)
DG(14:0/12:0/0:0) + Hydrogen ion + Cytidine triphosphate => CDP-DG(14:0/12:0) + Pyrophosphate (PW_R004767)
Adenosine triphosphate + L-Proline + tRNA(Pro) <=> Adenosine monophosphate + Pyrophosphate + L-Prolyl-tRNA(Pro) (R03661; PMID 21988831)
DG(14:0/15:0/0:0) + Hydrogen ion + Cytidine triphosphate => CDP-DG(14:0/15:0) + Pyrophosphate (PW_R004768)
Hydrogen ion + Cytidine triphosphate + DG(14:0/18:0/0:0) => CDP-DG(14:0/18:0) + Pyrophosphate (PW_R004788)
DG(14:0/18:1(9Z)/0:0) + Hydrogen ion + Cytidine triphosphate => CDP-DG(14:0/18:1(9Z)) + Pyrophosphate (PW_R004789)
DG(14:0/19:1(9Z)/0:0) + Hydrogen ion + Cytidine triphosphate => CDP-DG(14:0/19:1(9Z)) + Pyrophosphate (PW_R004790)
DG(15:0/10:0/0:0) + Hydrogen ion + Cytidine triphosphate => CDP-DG(15:0/10:0) + Pyrophosphate (PW_R004791)
DG(15:0/12:0/0:0) + Hydrogen ion + Cytidine triphosphate => CDP-DG(15:0/12:0) + Pyrophosphate (PW_R004793)
DG(15:0/14:0/0:0) + Hydrogen ion + Cytidine triphosphate => CDP-DG(15:0/14:0) + Pyrophosphate (PW_R004794)
DG(15:0/15:0/0:0) + Hydrogen ion + Cytidine triphosphate => CDP-DG(15:0/15:0) + Pyrophosphate (PW_R004795)
DG(15:0/16:0/0:0) + Hydrogen ion + Cytidine triphosphate => CDP-DG(15:0/16:0) + Pyrophosphate (PW_R004797)
DG(15:0/16:1(9Z)/0:0) + Hydrogen ion + Cytidine triphosphate => CDP-DG(15:0/16:1(9Z)) + Pyrophosphate (PW_R004798)
two linked disacharide pentapeptide murein units (uncrosslinked, middle of chain) => D-Alanyl-D-alanine + two disacharide linked murein units, pentapeptide corsslinked tripeptide (A2pm->A2pm) (middle of chain) (PMID 21988831)
D-Glycero-D-manno-heptose 1,7-bisphosphate + Water <=> D-Glycero-D-manno-heptose 1-phosphate + Phosphate (R05647; PMID 21988831)
DG(15:0/18:0/0:0) + Hydrogen ion + Cytidine triphosphate => CDP-DG(15:0/18:0) + Pyrophosphate (PW_R004799)
DG(15:0/18:1(9Z)/0:0) + Hydrogen ion + Cytidine triphosphate => Pyrophosphate + CDP-DG(15:0/18:1(9Z)) (PW_R004800)
DG(15:0/19:1(9Z)/0:0) + Hydrogen ion + Cytidine triphosphate => CDP-DG(15:0/19:1(9Z)) + Pyrophosphate (PW_R004801)
DG(17:0cycw7c/17:0cycw7c/0:0) + Cytidine triphosphate + Hydrogen ion => CDP-DG(17:0cycw7c/17:0cycw7c) + Pyrophosphate (PW_R005211)